A biochemical reaction

Equation:
Ergosterol + NADP+ <=> Ergosta-5,7,22,24(28)-tetraen-3beta-ol + NADPH + H+

Compounds:
* NADPH (C00005, C21H30N7O17P3)
* NADP+ (C00006, C21H29N7O17P3)
* H+ (C00080, H)
* Ergosterol (C01694, C28H44O)
* Ergosta-5,7,22,24(28)-tetraen-3beta-ol (C05440, C28H42O)

Substrate-product pairs:
* NADPH / NADP+ (RC00001)
* Ergosterol / Ergosta-5,7,22,24(28)-tetraen-3beta-ol (RC00237)

Pathways:
* Steroid biosynthesis (map00100)
* Metabolic pathways (map01100)
* Biosynthesis of secondary metabolites (map01110)

Modules:
* Ergocalciferol biosynthesis, squalene 2,3-epoxide => ergosterol/ergocalciferol (M00102)

This reaction is ergosterol:NADP+ Delta24(24(1))-oxidoreductase.
KEGG reaction R05641

Enzymes:
* Delta24(241)-sterol reductase (EC 1.3.1.71)

Orthologs:
* Delta24(24(1))-sterol reductase (ERG4, K00223): budding yeast ERG4

Cross-references:
* RHEA: 18504
